EC 2.1.1.299: protein N-terminal monomethyltransferase

Reaction catalysed:
- N-terminal L-alanyl-L-prolyl-L-lysyl-[protein] + S-adenosyl-L-methionine = N-terminal N-methyl-L-alanyl-L-prolyl-L-lysyl-[protein] + S-adenosyl-L-homocysteine + H(+)
- N-terminal L-prolyl-L-prolyl-L-lysyl-[protein] + S-adenosyl-L-methionine = N-terminal N-methyl-L-prolyl-L-prolyl-L-lysyl-[protein] + S-adenosyl-L-homocysteine + H(+)
- N-terminal L-seryl-L-prolyl-L-lysyl-[protein] + S-adenosyl-L-methionine = N-terminal N-methyl-L-seryl-L-prolyl-L-lysyl-[protein] + S-adenosyl-L-homocysteine + H(+)
Other names: N-terminal monomethylase
Comments:
- This enzyme methylates the N-terminus of target proteins containing the N-terminal motif [Ala/Pro/Ser]-Pro-Lys after the initiator L-methionine is cleaved.
- In contrast to EC 2.1.1.244, the protein only adds one methyl group to the N-terminal.
Class: Transferases (EC 2.-.-.-) > Transferring one-carbon groups (EC 2.1.-.-) > Methyltransferases (EC 2.1.1.-)
Rhea reactions: N-terminal L-alanyl-L-prolyl-L-lysyl-[protein] + S-adenosyl-L-methionine = N-terminal N-methyl-L-alanyl-L-prolyl-L-lysyl-[protein] + S-adenosyl-L-homocysteine + H(+) (RHEA:54096); N-terminal L-prolyl-L-prolyl-L-lysyl-[protein] + S-adenosyl-L-methionine = N-terminal N-methyl-L-prolyl-L-prolyl-L-lysyl-[protein] + S-adenosyl-L-homocysteine + H(+) (RHEA:54100); N-terminal L-seryl-L-prolyl-L-lysyl-[protein] + S-adenosyl-L-methionine = N-terminal N-methyl-L-seryl-L-prolyl-L-lysyl-[protein] + S-adenosyl-L-homocysteine + H(+) (RHEA:54104)

Swiss-Prot proteins (4 in 4 organisms):
- Danio rerio (Zebrafish) (Brachydanio rerio): ntmt2 (B8JM82)
- Homo sapiens (Human): NTMT2 (Q5VVY1)
- Mus musculus (Mouse): Ntmt2 (B2RXM4)
- Rattus norvegicus (Rat): Ntmt2 (D3ZVR1)
